A biochemical reaction

[Equation]
N-Acetyl-alpha-D-glucosamine + NAD+ + H2O <=> N-Acetyl-D-glucosaminate + NADH + H+

[Compounds]
  H2O (C00001, H2O)
  NAD+ (C00003, C21H28N7O14P2)
  NADH (C00004, C21H29N7O14P2)
  H+ (C00080, H)
  N-Acetyl-D-glucosaminate (C01133, C8H15NO7)
  N-Acetyl-alpha-D-glucosamine (C20328, C8H15NO6)

[Substrate-product pairs]
  NAD+ / NADH (RC00001)
  N-Acetyl-D-glucosaminate / N-Acetyl-alpha-D-glucosamine (RC00194)

The reaction described above: N-acetyl-D-glucosamine:NAD+ 1-oxidoreductase
KEGG reaction R01202

[Enzymes]
  N-acetylhexosamine 1-dehydrogenase (EC 1.1.1.240)

[Cross-references]
  RHEA: 23147
